EC 3.4.23.B9: bovine leukemia virus protease (BRENDA)
Reaction: The best substrate YDPPAILPII is bearing the natural cleavage site between the matrix and the capsid proteins of BLV Gag precursor. polyprotein. Good cleavage of the peptide bonds: Leu-Pro, Leu-Val, Gly-Val and Leu-Pro
Class: Hydrolases > Acting on peptide bonds (peptidases) > Aspartic endopeptidases
Synonyms: BLV endopeptidase, BLV PR, BLV protease, bovine leukemia virus protease, bovine leukemia virus retropepsin, BVL PR, More

Protein:
- bovine leukemia virus [Menard 1994, Precigoux 1993, Menard 1993, Zahuczky 2000, Eizert 2008]
- BLV; bovine leukemia virus, bovine leukemia virus BLV [Menard 2004]
- BLV, belongs to the deltaretrovirus group; bovine leukemia virus [Bagossi 2005]
- P10270; bovine leukemia virus [Sperka 2007]
- P10270 (Japanese isolate BLV-1); bovine leukemia virus [Rice N.R.; Stephens R.M.; Burny A.; Gilden R.V. 1985]

Reaction and mechanism:
- The best substrate YDPPAILPII is bearing the natural cleavage site between the matrix and the capsid proteins of BLV Gag precursor. polyprotein. Good cleavage of the peptide bonds: Leu-Pro, Leu-Val, Gly-Val and Leu-Pro (the enzyme contains the aspartic protease sequence Asp-Thr-Gly); bovine leukemia virus [Menard 2004]

Natural substrates and products:
- the enzyme is responsible for processing both the initial translation products - precursors Gag-Pro-Pol, Gag-Pro and Gag into functional enzymes - protease, reverse transcriptase and integrase - and the mature structural proteins of the matrix, capsid and nucleocapsid; bovine leukemia virus [Menard 1994]
- Gag polyprotein + H2O -> ? (processing of the precursor protein into mature structural proteins of the matrix, capsid, and nucleocapsid, and the functional protease); bovine leukemia virus, bovine leukemia virus BLV [Menard 2004]
- Gag-Pol polyprotein + H2O -> ? (processing of the precursor protein into mature structural proteins of the matrix, capsid, and nucleocapsid, and the functional protease); bovine leukemia virus, bovine leukemia virus BLV [Menard 2004]

Substrates and products:
- study of influence of the P2 position residue on cleavage site specificity, overview; bovine leukemia virus [Bagossi 2005]
- AELE-aminobutyric acid-LLSIPLA + H2O -> AELE-aminobutyric acid-L + LSIPLA (70% of the activity with YDPPAILPII); bovine leukemia virus [Menard 1994]
- APQVLPVMHP + H2O -> APQVL + PVMHP; bovine leukemia virus [Menard 1994, Zahuczky 2000]
- Gag polyprotein + H2O -> ?; bovine leukemia virus, bovine leukemia virus BLV [Menard 2004]
- Gag-Pol polyprotein + H2O -> ?; bovine leukemia virus, bovine leukemia virus BLV [Menard 2004]
- KAKVLVVQPK + H2O -> KAKVL + VVQPK (P4-substituted peptide); bovine leukemia virus [Sperka 2007]
- KDKVLVVQPK + H2O -> KDKVL + VVQPK (P4-substituted peptide); bovine leukemia virus [Sperka 2007]
- KGKVLVVQPK + H2O -> KGKVL + VVQPK (P4-substituted peptide); bovine leukemia virus [Sperka 2007]
- KGPPVILPIQAP + H2O -> KGPPVIL + PIQAP; bovine leukemia virus [Zahuczky 2000]
- KGPPVILPIQDP + H2O -> KGPPVIL + PIQDP; bovine leukemia virus [Menard 1994]
- KLKVLVVQPK + H2O -> KLKVL + VVQPK (P4-substituted peptide); bovine leukemia virus [Sperka 2007]
- KPKVLVVQPK + H2O -> KPKVL + VVQPK (P4-substituted peptide); bovine leukemia virus [Sperka 2007]
- KQPAILVHTPG + H2O -> KQPAIL + VHTPG; bovine leukemia virus [Zahuczky 2000]
- KSKVLVVQPK + H2O -> KSKVL + VVQPK (P4-substituted peptide); bovine leukemia virus [Sperka 2007]
- KTAVLVVQPK + H2O -> KTGVL + VVQPK (P3-substituted peptide); bovine leukemia virus [Sperka 2007]
- KTDVLVVQPK + H2O -> KTDVL + VVQPK (P3-substituted peptide); bovine leukemia virus [Sperka 2007]
- KTFVLVVQPK + H2O -> KTFVL + VVQPK (P3-substituted peptide); bovine leukemia virus [Sperka 2007]
- KTGVLVVQPK + H2O -> KTGVL + VVQPK (P3-substituted peptide); bovine leukemia virus [Sperka 2007]
- KTKALVVQPK + H2O -> KTKAL + VVQPK (P2-substituted peptide); bovine leukemia virus [Sperka 2007]
- KTKDLVVQPK + H2O -> KTKDL + VVQPK (P2-substituted peptide); bovine leukemia virus [Sperka 2007]
- KTKFLVVQPK + H2O -> KTKFL + VVQPK (P2-substituted peptide); bovine leukemia virus [Sperka 2007]
- KTKGLVVQPK + H2O -> KTKGL + VVQPK (P2-substituted peptide); bovine leukemia virus [Sperka 2007]
- KTKILVVQPK + H2O -> KTKIL + VVQPK (P2-substituted peptide); bovine leukemia virus [Sperka 2007]
- KTKLLVVQPK + H2O -> KTKLL + VVQPK (P2-substituted peptide); bovine leukemia virus [Sperka 2007]
- KTKNLVVQPK + H2O -> KTKNL + VVQPK (P2-substituted peptide); bovine leukemia virus [Sperka 2007]
- KTKSLVVQPK + H2O -> KTKSL + VVQPK (P2-substituted peptide); bovine leukemia virus [Sperka 2007]
- KTKVAVVQPK + H2O -> KTKVA + VVQPK (P1-substituted peptide); bovine leukemia virus [Sperka 2007]
- KTKVDVVQPK + H2O -> KTKVD + VVQPK (P1-substituted peptide); bovine leukemia virus [Sperka 2007]
- KTKVFVVQPK + H2O -> KTKVF + VVQPK (P1-substituted peptide); bovine leukemia virus [Sperka 2007]
- KTKVGVVQPK + H2O -> KTKVG + VVQPK (P1-substituted peptide); bovine leukemia virus [Sperka 2007]
- KTKVLDVQPK + H2O -> KTKVL + DVQPK (P1'-substituted peptide); bovine leukemia virus [Sperka 2007]
- KTKVLFVQPK + H2O -> KTKVL + FVQPK (P1'-substituted peptide); bovine leukemia virus [Sperka 2007]
- KTKVLGVQPK + H2O -> KTKVL + GVQPK (P1'-substituted peptide); bovine leukemia virus [Sperka 2007]
- KTKVLIVQPK + H2O -> KTKVL + IVQPK (P1'-substituted peptide); bovine leukemia virus [Sperka 2007]
- KTKVLKVQPK + H2O -> KTKVL + KVQPK (P1'-substituted peptide); bovine leukemia virus [Sperka 2007]
- KTKVLLVQPK + H2O -> KTKVL + LVQPK (P1'-substituted peptide); bovine leukemia virus [Sperka 2007]
- KTKVLPVQPK + H2O -> KTKVL + PVQPK (P1'-substituted peptide); bovine leukemia virus [Sperka 2007]
- KTKVLSVQPK + H2O -> KTKVL + SVQPK (P1'-substituted peptide); bovine leukemia virus [Sperka 2007]
- KTKVLVVQPK + H2O -> KTKVL + VVQPK; bovine leukemia virus [Zahuczky 2000, Sperka 2007]
- KTKVMVVQPK + H2O -> KTKVM + VVQPK (P1-substituted peptide); bovine leukemia virus [Sperka 2007]
- KTKVSVVQPK + H2O -> KTKVS + VVQPK (P1-substituted peptide); bovine leukemia virus [Sperka 2007]
- KTKVYVVQPK + H2O -> KTKVY + VVQPK (P1-substituted peptide); bovine leukemia virus [Sperka 2007]
- KTLVLVVQPK + H2O -> KTLVL + VVQPK (P3-substituted peptide); bovine leukemia virus [Sperka 2007]
- KTSVLVVQPK + H2O -> KTSVL + VVQPK (P3-substituted peptide); bovine leukemia virus [Sperka 2007]
- KTVVLVVQPK + H2O -> KTVVL + VVQPK (P3-substituted peptide); bovine leukemia virus [Sperka 2007]
- KVKVLVVQPK + H2O -> KVKVL + VVQPK (P4-substituted peptide); bovine leukemia virus [Sperka 2007]
- KVLVVQPK + H2O -> KVL + VVQPK; bovine leukemia virus [Sperka 2007]
- PPAILPIISE + H2O -> PPAIL + PIISE; bovine leukemia virus [Zahuczky 2000]
- PPMVGVLDAP + H2O -> PPMVG + VLDAP; bovine leukemia virus [Zahuczky 2000]
- TKVLVVQPK + H2O -> TKVL + VVQPK; bovine leukemia virus [Sperka 2007]
- Val-Ser-Gln-Ala-Tyr-Pro-Ile-Val-Gln + H2O -> Val-Ser-Gln-Ala-Tyr + Pro-Ile-Val-Gln; bovine leukemia virus [Bagossi 2005]
- Val-Ser-Gln-Asn-Tyr-Pro-Ile-Val-Gln + H2O -> Val-Ser-Gln-Asn-Tyr + Pro-Ile-Val-Gln; bovine leukemia virus [Bagossi 2005]
- Val-Ser-Gln-Cys-Tyr-Pro-Ile-Val-Gln + H2O -> Val-Ser-Gln-Cys-Tyr + Pro-Ile-Val-Gln; bovine leukemia virus [Bagossi 2005]
- Val-Ser-Gln-Gly-Tyr-Pro-Ile-Val-Gln + H2O -> Val-Ser-Gln-Gly-Tyr + Pro-Ile-Val-Gln; bovine leukemia virus [Bagossi 2005]
- Val-Ser-Gln-Ile-Tyr-Pro-Ile-Val-Gln + H2O -> Val-Ser-Gln-Ile-Tyr + Pro-Ile-Val-Gln; bovine leukemia virus [Bagossi 2005]
- Val-Ser-Gln-Leu-Tyr-Pro-Ile-Val-Gln + H2O -> Val-Ser-Gln-Leu-Tyr + Pro-Ile-Val-Gln; bovine leukemia virus [Bagossi 2005]
- Val-Ser-Gln-Phe-Tyr-Pro-Ile-Val-Gln + H2O -> Val-Ser-Gln-Phe-Tyr + Pro-Ile-Val-Gln; bovine leukemia virus [Bagossi 2005]
- Val-Ser-Gln-Thr-Tyr-Pro-Ile-Val-Gln + H2O -> Val-Ser-Gln-Thr-Tyr + Pro-Ile-Val-Gln; bovine leukemia virus [Bagossi 2005]
- Val-Ser-Gln-Val-Tyr-Pro-Ile-Val-Gln + H2O -> Val-Ser-Gln-Val-Tyr + Pro-Ile-Val-Gln; bovine leukemia virus [Bagossi 2005]
- VAQNYPIVQ + H2O -> VAQNY + PIVQ (Ala and Pro are preferred at position P4); bovine leukemia virus [Eizert 2008]
- VPQNYPIVQ + H2O -> VPQNY + PIVQ (Ala and Pro are preferred at position P4); bovine leukemia virus [Eizert 2008]
- VSANYPIVQ + H2O -> VSANY + PIVQ (Ala and Lys are preferred at position P3); bovine leukemia virus [Eizert 2008]
- VSKNYPIVQ + H2O -> VSKNY + PIVQ (Ala and Lys are preferred at position P3); bovine leukemia virus [Eizert 2008]
- VSQNFPIVQ + H2O -> VSQNF + PIVQ (highest preference for Leu at position P1, followed by Phe or Met); bovine leukemia virus [Eizert 2008]
- VSQNLPIVQ + H2O -> VSQNL + PIVQ (highest preference for Leu at position P1, followed by Phe or Met); bovine leukemia virus [Eizert 2008]
- VSQNMPIVQ + H2O -> VSQNM + PIVQ (highest preference for Leu at position P1, followed by Phe or Met); bovine leukemia virus [Eizert 2008]
- YDPPAILPII + H2O -> YDPPAIL + PII; bovine leukemia virus [Menard 1994, Precigoux 1993]
- YDPPAILPII + H2O -> YDPPAIL + PII (best substrate, bearing the natural cleavage site between the matrix and the capsid proteins of BLV Gag precursor polyprotein); bovine leukemia virus [Menard 1993]
- YDPPAILPII + H2O -> YDPPAIL + Pro-Ile-Ile (represents the CA/NC cleavage site of the Gag polyprotein); bovine leukemia virus, bovine leukemia virus BLV [Menard 2004]

Metals and ions:
- (NH4)2SO4 (with YDPPAILPII as substrate, most active at 1-2 M NaCl or (NH4)2SO4); bovine leukemia virus [Menard 1993]
- ammonium sulfate (activates); bovine leukemia virus [Menard 2004]
- NaCl (activates at 1-2 M); bovine leukemia virus [Menard 2004]
- NaCl (activates at 2 M); bovine leukemia virus [Bagossi 2005]
- NaCl (with YDPPAILPII as substrate, most active at 1-2 M NaCl or (NH4)2SO4. With human T-cell leukemia virus recombinant gag precursor activity is higher at 0.5 M NaCl); bovine leukemia virus [Menard 1993]

Activators (+):
- DTT (assay with); bovine leukemia virus [Sperka 2007]
- EDTA (assay with); bovine leukemia virus [Sperka 2007]

Inhibitors (-):
- Ac-PQVL-azetidine-VM (IC50: 0.25 mM); bovine leukemia virus [Menard 1994]
- Ac-PQVL-pipecolic acid-VM (IC50: 0.015 mM); bovine leukemia virus [Menard 1994]
- Ac-Pro-Glu-Val-Leu-azetidine-Val-Met (IC50: 0.250 mM); bovine leukemia virus [Menard 2004]
- Ac-Pro-Glu-Val-Leu-pipecolic acid-Val-Met (IC50: 0.015 mM); bovine leukemia virus [Menard 2004]
- Ala-Pro-Gln-Val-Leu-r-Pro-Val-Met-His-Pro; bovine leukemia virus [Sperka 2007]
- Ala-Pro-Gln-Val-Sta-Val-Met-His-Pro; bovine leukemia virus [Sperka 2007]
- amprenavir; bovine leukemia virus [Sperka 2007]
- cerulenin (IC50: 5 mM); bovine leukemia virus [Menard 2004]
- Cu2+; bovine leukemia virus [Menard 2004]
- DMP-323; bovine leukemia virus [Sperka 2007]
- Gly-Val-Leu-Tyr-statine-Glu-Ala (IC50: 0.10 mM); bovine leukemia virus [Menard 2004]
- HBY-793 (a compound which inhibits EIAV PR); bovine leukemia virus [Sperka 2007]
- indinavir; bovine leukemia virus [Sperka 2007]
- KH 164 (modest inhibitor of MMLV PR); bovine leukemia virus [Sperka 2007]
- LP-149 (inhibitor of FIV PR); bovine leukemia virus [Sperka 2007]
- Lys-Thr-Lys-Val-Leu-r-Val-Val-Gln-Pro-Lys; bovine leukemia virus [Sperka 2007]
- Lys-Thr-Lys-Val-Sta-Val-Gln-Pro-Gly; bovine leukemia virus [Sperka 2007]
- nelfinavir; bovine leukemia virus [Sperka 2007]
- pepstatin A (IC50: 0.3-0.5 mM); bovine leukemia virus [Menard 1994, Menard 2004]
- PQV-statine-AI (IC50: 0.1 mM); bovine leukemia virus [Menard 1994]
- Pro-Glu-Val-statine-Ala-Leu (IC50: 0.10 mM); bovine leukemia virus [Menard 2004]
- ritonavir; bovine leukemia virus [Sperka 2007]
- saquinavir; bovine leukemia virus [Sperka 2007]
- UK 88.947 (a compound which inhibits HIV-1PR); bovine leukemia virus [Sperka 2007]
- YDPPAI-statine-II; bovine leukemia virus [Precigoux 1993, Menard 1993]
- YDPPAI-statine-II (IC50: 0.0005 mM); bovine leukemia virus [Menard 1994]
- YDPPAI-statine-II (strong inhibition, IC50: 0.0005 mM); bovine leukemia virus [Menard 2004]

Ki:
- 0.013 mM for Lys-Thr-Lys-Val-Leu-r-Val-Val-Gln-Pro-Lys; bovine leukemia virus [Sperka 2007]
- 0.088 mM for Ala-Pro-Gln-Val-Leu-r-Pro-Val-Met-His-Pro; bovine leukemia virus [Sperka 2007]
- 0.108 mM for Lys-Thr-Lys-Val-Sta-Val-Gln-Pro-Gly; bovine leukemia virus [Sperka 2007]
- 0.114 mM for amprenavir; bovine leukemia virus [Sperka 2007]
- 0.181 mM for Ala-Pro-Gln-Val-Sta-Val-Met-His-Pro; bovine leukemia virus [Sperka 2007]
- 1 mM for HBY-793 (a compound which inhibits EIAV PR); bovine leukemia virus [Sperka 2007]
- 1.715 mM for KH 164 (modest inhibitor of MMLV PR); bovine leukemia virus [Sperka 2007]
- 11.47 mM for ritonavir; bovine leukemia virus [Sperka 2007]
- 12.96 mM for LP-149 (inhibitor of FIV PR); bovine leukemia virus [Sperka 2007]
- 20 mM for DMP-323 (value above 20 mM); bovine leukemia virus [Sperka 2007]
- 20 mM for nelfinavir (value above 20 mM); bovine leukemia virus [Sperka 2007]
- 20 mM for saquinavir (value above 20 mM); bovine leukemia virus [Sperka 2007]
- 20 mM for UK 88.947 (a compound which inhibits HIV-1PR); bovine leukemia virus [Sperka 2007]
- 9.475 mM for indinavir; bovine leukemia virus [Sperka 2007]

IC50:
- 0.0005 mM for YDPPAI-statine-II (IC50: 0.0005 mM); bovine leukemia virus [Menard 1994]
- 0.0005 mM for YDPPAI-statine-II (strong inhibition, IC50: 0.0005 mM); bovine leukemia virus [Menard 2004]
- 0.015 mM for Ac-PQVL-pipecolic acid-VM (IC50: 0.015 mM); bovine leukemia virus [Menard 1994]
- 0.015 mM for Ac-Pro-Glu-Val-Leu-pipecolic acid-Val-Met (IC50: 0.015 mM); bovine leukemia virus [Menard 2004]
- 0.1 mM for Gly-Val-Leu-Tyr-statine-Glu-Ala (IC50: 0.10 mM); bovine leukemia virus [Menard 2004]
- 0.1 mM for PQV-statine-AI (IC50: 0.1 mM); bovine leukemia virus [Menard 1994]
- 0.1 mM for Pro-Glu-Val-statine-Ala-Leu (IC50: 0.10 mM); bovine leukemia virus [Menard 2004]
- 0.25 mM for Ac-PQVL-azetidine-VM (IC50: 0.25 mM); bovine leukemia virus [Menard 1994]
- 0.25 mM for Ac-Pro-Glu-Val-Leu-azetidine-Val-Met (IC50: 0.250 mM); bovine leukemia virus [Menard 2004]
- 0.3-0.5 mM for pepstatin A (IC50: 0.3-0.5 mM); bovine leukemia virus [Menard 1994, Menard 2004]
- 5 mM for cerulenin (IC50: 5 mM); bovine leukemia virus [Menard 2004]

KM:
- 0.006 mM for KTKVLVVQPK (value below 0.006, mutant W99V); bovine leukemia virus [Sperka 2007]
- 0.0075 mM for KTKVLVVQPK (mutant V57I); bovine leukemia virus [Sperka 2007]
- 0.01 mM for KPKVLVVQPK (value below 0.01, P4-substituted peptide); bovine leukemia virus [Sperka 2007]
- 0.01 mM for KTAVLVVQPK (value below 0.01, P3-substituted peptide); bovine leukemia virus [Sperka 2007]
- 0.01 mM for KTKILVVQPK (value below 0.01, P2-substituted peptide); bovine leukemia virus [Sperka 2007]
- 0.01 mM for KTKVAVVQPK (P1-substituted peptide); bovine leukemia virus [Sperka 2007]
- 0.01 mM for KTKVGVVQPK (value below 0.01, P1-substituted peptide); bovine leukemia virus [Sperka 2007]
- 0.01 mM for KTKVLFVQPK (value below 0.01, P1'-substituted peptide); bovine leukemia virus [Sperka 2007]
- 0.01 mM for KTLVLVVQPK (value below 0.01, P3-substituted peptide); bovine leukemia virus [Sperka 2007]
- 0.01 mM for KTSVLVVQPK (value below 0.01, P3-substituted peptide); bovine leukemia virus [Sperka 2007]
- 0.01 mM for KTVVLVVQPK (value below 0.01, P3-substituted peptide); bovine leukemia virus [Sperka 2007]
- 0.01 mM for KVKVLVVQPK (value below 0.01, P4-substituted peptide); bovine leukemia virus [Sperka 2007]
- 0.01 mM for TKVLVVQPK; bovine leukemia virus [Sperka 2007]
- 0.011 mM for KTKVLVVQPK; bovine leukemia virus [Sperka 2007]
- 0.014 mM for KTKVYVVQPK (P1-substituted peptide); bovine leukemia virus [Sperka 2007]
- 0.015 mM for KVLVVQPK; bovine leukemia virus [Sperka 2007]
- 0.016 mM for KTKVLSVQPK (P1'-substituted peptide); bovine leukemia virus [Sperka 2007]
- 0.017 mM for KTKVSVVQPK (P1-substituted peptide); bovine leukemia virus [Sperka 2007]
- 0.019 mM for KGPPVILPIQAP (pH 5.6, 37°C); bovine leukemia virus [Zahuczky 2000]
- 0.02 mM for KTGVLVVQPK (value below 0.02, P3-substituted peptide); bovine leukemia virus [Sperka 2007]
- 0.02 mM for KTKALVVQPK (value below 0.02, P2-substituted peptide); bovine leukemia virus [Sperka 2007]
- 0.02 mM for KTKFLVVQPK (value below 0.02, P2-substituted peptide); bovine leukemia virus [Sperka 2007]
- 0.02 mM for KTKVMVVQPK (value below 0.02, P1-substituted peptide); bovine leukemia virus [Sperka 2007]
- 0.021 mM for KGKVLVVQPK (P4-substituted peptide); bovine leukemia virus [Sperka 2007]
- 0.021 mM for KTKVLGVQPK (P1'-substituted peptide); bovine leukemia virus [Sperka 2007]
- 0.021 mM for KTKVLIVQPK (P1'-substituted peptide); bovine leukemia virus [Sperka 2007]
- 0.021 mM for KTKVLLVQPK (P1'-substituted peptide); bovine leukemia virus [Sperka 2007]
- 0.022 mM for KSKVLVVQPK (P4-substitutedpeptide); bovine leukemia virus [Sperka 2007]
- 0.023 mM for PPMVGVLDAP (pH 5.6, 37°C); bovine leukemia virus [Zahuczky 2000]
- 0.025 mM for KTKLLVVQPK (P2-substituted peptide); bovine leukemia virus [Sperka 2007]
- 0.026 mM for KTDVLVVQPK (P3-substituted peptide); bovine leukemia virus [Sperka 2007]
- 0.026 mM for KTKSLVVQPK (P2-substituted peptide); bovine leukemia virus [Sperka 2007]
- 0.03 mM for KLKVLVVQPK (value below 0.03, P4-substituted peptide); bovine leukemia virus [Sperka 2007]
- 0.03 mM for KTKVLVVQPK (mutant D97T/K98P/W99V); bovine leukemia virus [Sperka 2007]
- 0.032 mM for KTKVDVVQPK (P1-substituted peptide); bovine leukemia virus [Sperka 2007]
- 0.033 mM for KTKNLVVQPK (P2-substituted peptide); bovine leukemia virus [Sperka 2007]
- 0.042 mM for KAKVLVVQPK (P4-substitutedpeptide); bovine leukemia virus [Sperka 2007]
- 0.042 mM for KTFVLVVQPK (P3-substituted peptide); bovine leukemia virus [Sperka 2007]
- 0.043 mM for KTKDLVVQPK (P2-substituted peptide); bovine leukemia virus [Sperka 2007]
- 0.048 mM for KDKVLVVQPK (P4-substitutedpeptide); bovine leukemia virus [Sperka 2007]
- 0.048 mM for KTKVFVVQPK (P1-substituted peptide); bovine leukemia virus [Sperka 2007]
- 0.063 mM for KTKVLPVQPK (P1'-substituted peptide); bovine leukemia virus [Sperka 2007]
- 0.13 mM for KTKVLKVQPK (P1'-substituted peptide); bovine leukemia virus [Sperka 2007]
- 0.18 mM for KTKVLVVQPK (mutant N38D); bovine leukemia virus [Sperka 2007]
- 0.2 mM for KTKGLVVQPK (P2-substituted peptide); bovine leukemia virus [Sperka 2007]

kcat:
- 0.003 s-1 for KTKVLVVQPK (mutant W99V); bovine leukemia virus [Sperka 2007]
- 0.006 s-1 for KTKVLVVQPK (mutant V57I); bovine leukemia virus [Sperka 2007]
- 0.01 s-1 for KTKVLDVQPK (value below 0.01, P1'-substituted peptide); bovine leukemia virus [Sperka 2007]
- 0.01 s-1 for PPMVGVLDAP (pH 5.6, 37°C); bovine leukemia virus [Zahuczky 2000]
- 0.016 s-1 for KTKVLVVQPK (mutant D97T/K98P/W99V); bovine leukemia virus [Sperka 2007]
- 0.02 s-1 for KGPPVILPIQAP (pH 5.6, 37°C); bovine leukemia virus [Zahuczky 2000]
- 0.04 s-1 for PPAILPIISE (pH 5.6, 37°C); bovine leukemia virus [Zahuczky 2000]
- 0.07 s-1 for APQVLPVMHP (pH 5.6, 37°C); bovine leukemia virus [Zahuczky 2000]
- 0.07 s-1 for KTKDLVVQPK (P2-substituted peptide); bovine leukemia virus [Sperka 2007]
- 0.09 s-1 for KTKVGVVQPK (P1-substituted peptide); bovine leukemia virus [Sperka 2007]
- 0.11 s-1 for KTKVDVVQPK (P1-substituted peptide); bovine leukemia virus [Sperka 2007]
- 0.11 s-1 for KTKVSVVQPK (P1-substituted peptide); bovine leukemia virus [Sperka 2007]
- 0.11 s-1 for KTLVLVVQPK (P3-substituted peptide); bovine leukemia virus [Sperka 2007]
- 0.12 s-1 for KTKVLGVQPK (P1'-substituted peptide); bovine leukemia virus [Sperka 2007]
- 0.13 s-1 for KTKNLVVQPK (P2-substituted peptide); bovine leukemia virus [Sperka 2007]
- 0.13 s-1 for KTVVLVVQPK (P3-substituted peptide); bovine leukemia virus [Sperka 2007]
- 0.16 s-1 for KPKVLVVQPK (P4-substituted peptide); bovine leukemia virus [Sperka 2007]
- 0.17 s-1 for KTDVLVVQPK (P3-substituted peptide); bovine leukemia virus [Sperka 2007]
- 0.17 s-1 for KTKVLVVQPK (pH 5.6, 37°C); bovine leukemia virus [Zahuczky 2000]
- 0.18 s-1 for KQPAILVHTPG (pH 5.6, 37°C); bovine leukemia virus [Zahuczky 2000]
- 0.18 s-1 for KTAVLVVQPK (P3-substituted peptide); bovine leukemia virus [Sperka 2007]
- 0.18 s-1 for KTKVLSVQPK (P1'-substituted peptide); bovine leukemia virus [Sperka 2007]
- 0.19 s-1 for KSKVLVVQPK (P4-substituted peptide); bovine leukemia virus [Sperka 2007]
- 0.19 s-1 for KTKGLVVQPK (P2-substituted peptide); bovine leukemia virus [Sperka 2007]
- 0.2 s-1 for KTSVLVVQPK (P3-substituted peptide); bovine leukemia virus [Sperka 2007]
- 0.2 s-1 for KVKVLVVQPK (P4-substituted peptide); bovine leukemia virus [Sperka 2007]
- 0.22 s-1 for KAKVLVVQPK (P4-substituted peptide); bovine leukemia virus [Sperka 2007]
- 0.23 s-1 for KTKVLIVQPK (P1'-substituted peptide); bovine leukemia virus [Sperka 2007]
- 0.23 s-1 for KTKVLVVQPK (mutant N38D); bovine leukemia virus [Sperka 2007]
- 0.24 s-1 for KTKVMVVQPK (P1-substituted peptide); bovine leukemia virus [Sperka 2007]
- 0.27 s-1 for KTKVLVVQPK; bovine leukemia virus [Sperka 2007]
- 0.28 s-1 for KTKVLFVQPK (P1'-substituted peptide); bovine leukemia virus [Sperka 2007]
- 0.29 s-1 for KTKILVVQPK (P2-substituted peptide); bovine leukemia virus [Sperka 2007]
- 0.29 s-1 for KTKLLVVQPK (P2-substituted peptide); bovine leukemia virus [Sperka 2007]
- 0.32 s-1 for KTKFLVVQPK (P2-substituted peptide); bovine leukemia virus [Sperka 2007]
- 0.34 s-1 for KTKVAVVQPK (P1-substituted peptide); bovine leukemia virus [Sperka 2007]
- 0.34 s-1 for KTKVLLVQPK (P1'-substituted peptide); bovine leukemia virus [Sperka 2007]
- 0.35 s-1 for KTKALVVQPK (P2-substituted peptide); bovine leukemia virus [Sperka 2007]
- 0.35 s-1 for KTKSLVVQPK (P2-substituted peptide); bovine leukemia virus [Sperka 2007]
- 0.35 s-1 for TKVLVVQPK; bovine leukemia virus [Sperka 2007]
- 0.36 s-1 for KTKVLKVQPK (P1'-substituted peptide); bovine leukemia virus [Sperka 2007]
- 0.44 s-1 for KTFVLVVQPK (P3-substituted peptide); bovine leukemia virus [Sperka 2007]
- 0.58 s-1 for KGKVLVVQPK (P4-substituted peptide); bovine leukemia virus [Sperka 2007]
- 0.71 s-1 for KVLVVQPK; bovine leukemia virus [Sperka 2007]
- 0.74 s-1 for KLKVLVVQPK (P4-substituted peptide); bovine leukemia virus [Sperka 2007]
- 0.74 s-1 for KTGVLVVQPK (P3-substituted peptide); bovine leukemia virus [Sperka 2007]
- 0.74 s-1 for KTKVYVVQPK (P1-substituted peptide); bovine leukemia virus [Sperka 2007]
- 0.85 s-1 for KTKVLPVQPK (P1'-substituted peptide); bovine leukemia virus [Sperka 2007]
- 0.9 s-1 for KDKVLVVQPK (P4-substituted peptide); bovine leukemia virus [Sperka 2007]
- 2 s-1 for KTKVFVVQPK (P1-substituted peptide); bovine leukemia virus [Sperka 2007]

Specific activity:
- 0.25 µmol/min/mg (reaction with YDPPAILPII); bovine leukemia virus [Menard 1993]

Localisation:
- enzyme is purified from inclusion bodies of Escherichia coli; bovine leukemia virus [Zahuczky 2000]

Post-translational modification:
- proteolytic modification (autolytic processing, the enzyme can hydrolyze its own N- and C-terminals, e.g. by cleaving the C-terminal site ASISI-/-PEEV during storage); bovine leukemia virus [Menard 2004]

Variants:
- N38D (Km: 0.18 mM (KTKVLVVQPK), kcat: 0.023/sec (KTKVLVVQPK)); bovine leukemia virus [Sperka 2007]
- V57I (Km: 0.0075 mM (KTKVLVVQPK), kcat: 0.006/sec (KTKVLVVQPK)); bovine leukemia virus [Sperka 2007]
- V57I/L58G/A60I (Km: 0.03 mM (KTKVLVVQPK), kcat: 0.016/sec (KTKVLVVQPK)); bovine leukemia virus [Sperka 2007]
- W99V (Km: 0.006 mM (KTKVLVVQPK), kcat: 0.003/sec (KTKVLVVQPK)); bovine leukemia virus [Sperka 2007]

Subunits:
- 2 * 14000, SDS-PAGE; bovine leukemia virus [Menard 1993]
- structure molecular modeling, S2 subsite sequence comparison; bovine leukemia virus [Bagossi 2005]
- dimer (2 * 14000); bovine leukemia virus [Menard 2004]

Molecular weight:
- 14000 Da (2 * 14000); bovine leukemia virus [Menard 2004]
- 14000 Da (2 * 14000, SDS-PAGE); bovine leukemia virus [Menard 1993]

pH optimum:
- 5-6; bovine leukemia virus [Menard 2004]
- 5-6 (reaction with YDPPAILPII); bovine leukemia virus [Menard 1993]
- 5.6 (assay at); bovine leukemia virus [Bagossi 2005, Sperka 2007]

pH range:
- 3.5-7.5 (active range); bovine leukemia virus [Menard 2004]
- 3.5-7.5 (pH 3.5: about 90% of maximal activity, pH 7.5: about 70% of maximal activity, reaction with YDPPAILPII); bovine leukemia virus [Menard 1993]

Temperature optimum:
- 37 °C (assay at); bovine leukemia virus [Bagossi 2005, Sperka 2007]
- 40 °C; bovine leukemia virus [Menard 2004]
- 40 °C (reaction with YDPPAILPII); bovine leukemia virus [Menard 1993]

Temperature range:
- 20-80 °C (20°C: about 45% of maximal activity, 80°C: about 70% of maximal activity, reaction with YDPPAILPII); bovine leukemia virus [Menard 1993]
- 80 °C (active range); bovine leukemia virus [Menard 2004]

pI:
- 10.2; bovine leukemia virus [Menard 2004]

pH stability:
- 5-6.5 (the purified enzyme is more stable at pH 5.0 than at pH 6.5 due to the reduced autolytic activity at the C-terminus); bovine leukemia virus [Menard 2004]

Cloning:
- expression in Escherichia coli; bovine leukemia virus [Menard 2004]
- the enzyme is cloned into pMal-c2 vector with N-terminal or with N- as well as C-terminal flanking sequences, and expressed in fusion with maltose binding protein. The proteinase self-processes itself from the fusion protein during expression and forms inclusion bodies; bovine leukemia virus [Zahuczky 2000]

Purification:
- from recombinant inclusion bodies; bovine leukemia virus [Bagossi 2005]
- native enzyme from viral particles under denaturing conditions, and recombinant enzyme from Escherichia coli; bovine leukemia virus [Menard 2004]

Names used:
- the enzyme belongs to the A2 peptidase family; bovine leukemia virus [Menard 2004]
- BLV endopeptidase; bovine leukemia virus [Menard 2004]
- BLV PR; bovine leukemia virus [Bagossi 2005]
- BLV protease; bovine leukemia virus [Bagossi 2005, Menard 2004]
- bovine leukemia virus protease; bovine leukemia virus [Sperka 2007]
- bovine leukemia virus retropepsin; bovine leukemia virus [Menard 2004]
- BVL PR; bovine leukemia virus [Sperka 2007]

References:
[Rice N.R.; Stephens R.M.; Burny A.; Gilden R.V. 1985] Rice N.R.; Stephens R.M.; Burny A.; Gilden R.V. The gag and pol genes of bovine leukemia virus: nucleotide sequence and analysis (1985), Virology, 142, 357-377.
[Menard 1994] Menard, A.; Leonard, R.; Llido, S.; Geoffre, S.; Picard, P.; Berteau, F.; Precigoux, G.; Hospital, M.; Guillemain, B. Inhibition of activity of the protease from bovine leukemia virus (1994), FEBS Lett., 346, 268-272.
[Precigoux 1993] Precigoux, G.; Geoffre, S.; Leonard, R.; Llido, S.; Dautant, A.; d'Estaintot, B.L.; Picard, P.; Menard, A.; Guillemain, B.; Hospital, M. Modelling, synthesis and biological activity of a BLV proteinase, made of (only) 116 amino acids (1993), FEBS Lett., 326, 237-240.
[Menard 1993] Menard, A.; Mamoun, R.Z.; Geoffre, S.; Castroviejo, M.; Raymond, S.; Precigoux, G.; Hospital, M.; Guillemain, B. Bovine leukemia virus: purification and characterization of the aspartic protease (1993), Virology, 193, 680-689.
[Zahuczky 2000] Zahuczky, G.; Boross, P.; Bagossi, P.; Emri, G.; Copeland, T.D.; Oroszlan, S.; Louis, J.M.; Tozser, J. Cloning of the bovine leukemia virus proteinase in Escherichia coli and comparison of its specificity to that of human T-cell leukemia virus proteinase (2000), Biochim. Biophys. Acta, 1478, 1-8.
[Bagossi 2005] Bagossi, P.; Sperka, T.; Feher, A.; Kadas, J.; Zahuczky, G.; Miklossy, G.; Boross, P.; Toezser, J. Amino acid preferences for a critical substrate binding subsite of retroviral proteases in type 1 cleavage sites (2005), J. Virol., 79, 4213-4218.
[Menard 2004] Menard, A.; Guillemain, B. Bovine leukemia virus retropepsin (2004), Handbook of Proteolytic Enzymes (Barrett, J. ; Rawlings, N. D. ; Woessner, J. F. , eds. ), 1, 169-171.
[Sperka 2007] Sperka, T.; Miklossy, G.; Tie, Y.; Bagossi, P.; Zahuczky, G.; Boross, P.; Matuz, K.; Harrison, R.W.; Weber, I.T.; Toezser, J. Bovine leukemia virus protease: comparison with human T-lymphotropic virus and human immunodeficiency virus proteases (2007), J. Gen. Virol., 88, 2052-2063.
[Eizert 2008] Eizert, H.; Bander, P.; Bagossi, P.; Sperka, T.; Miklossy, G.; Boross, P.; Weber, I.T.; Toezser, J. Amino acid preferences of retroviral proteases for amino-terminal positions in a type 1 cleavage site (2008), J. Virol., 82, 10111-10117.